EC 1.14.14.49: 12-hydroxyjasmonoyl-L-amino acid 12-hydroxylase

Other names: CYP94C1
Class: Oxidoreductases (EC 1.-.-.-) > Acting on paired donors, with incorporation or reduction of molecular oxygen. The oxygen incorporated need not be derived from O2 (EC 1.14.-.-) > With reduced flavin or flavoprotein as one donor, and incorporation of one atom of oxygen (EC 1.14.14.-)
Reaction catalysed:
- a 12-hydroxyjasmonyl-L-alpha-amino acid + 2 reduced [NADPH--hemoprotein reductase] + 2 O2 = a 12-hydroxy-12-oxojasmonyl-L-alpha-amino acid + 2 oxidized [NADPH--hemoprotein reductase] + 3 H2O + 3 H(+)
Rhea reactions: a 12-hydroxyjasmonyl-L-alpha-amino acid + 2 reduced [NADPH--hemoprotein reductase] + 2 O2 = a 12-hydroxy-12-oxojasmonyl-L-alpha-amino acid + 2 oxidized [NADPH--hemoprotein reductase] + 3 H2O + 3 H(+) (RHEA:55056)
Comments:
- The enzyme, found in plants, acts on jasmonoyl-L-amino conjugates that have been hydroxylated at the C-12 position of the jasmonic acid chain by EC 1.14.14.48 further oxidizing that position to a carboxylate via an aldehyde intermediate.
- While the best studied substrate is (+)-7-iso-jasmonoyl-L-isoleucine, the enzyme was shown to be active with jasmonoyl-L-phenylalanine, and is likely to be active with other jasmonoyl-amino acid conjugates.
Cofactors recorded on its proteins: heme (1)

Swiss-Prot proteins (1 in 1 organisms):
- Arabidopsis thaliana (Mouse-ear cress): CYP94C1 (Q9ZUX1)
